Regulon: Lp_2742 regulon
Species: Lactobacillus reuteri JCM 1112
Database: RegPrecise 3
Biological process: Multidrug efflux; Multidrug resistance
Regulator family: GntR/Others
Regulator locus tag: LAR_1262
Regulog: Lp_2742 - Lactobacillaceae
Regulator type: Transcription factor
Size: 3 genes in 1 operons
Method: comparative genomics reconstruction; positions are relative to the first gene's start codon

Regulated operons:
Operon lp_2742-lp_2743-lp_2744
  Site: TTAGTTACATAAGTGATTAA at -48 (score 6.5)
  lp_2742 (LAR_1262): Transcriptional regulator, GntR family
  lp_2743 (LAR_1261): ABC-type multidrug transport system, ATPase component
  lp_2744 (LAR_1260): ABC-type multidrug transport system, permease component
